MNXR148367: 1,4-beta-D-glucan glucohydrolase

Reaction: D-glucose + D-cellotetraose = beta-cellopentaose + H2O
Mass and charge balanced.
Compounds:
- D-glucose (MNXM1364061; chebi:4167), C6H12O6, charge 0, SMILES OC[C@H]1OC(O)[C@H](O)[C@@H](O)[C@@H]1O
- D-cellotetraose (MNXM1371942; chebi:62974), C24H42O21, charge 0, SMILES OC[C@H]1O[C@@H](O[C@H]2[C@H](O)[C@@H](O)[C@H](O[C@H]3[C@H](O)[C@@H](O)[C@H](O[C@H]4[C@H](O)[C@@H](O)C(O)O[C@@H]4CO)O[C@@H]3CO)O[C@@H]2CO)[C@H](O)[C@@H](O)[C@@H]1O
- beta-cellopentaose (MNXM736140; chebi:49536), C30H52O26, charge 0, SMILES OC[C@H]1O[C@@H](O[C@H]2[C@H](O)[C@@H](O)[C@H](O[C@H]3[C@H](O)[C@@H](O)[C@H](O[C@H]4[C@H](O)[C@@H](O)[C@H](O[C@H]5[C@H](O)[C@@H](O)[C@H](O)O[C@@H]5CO)O[C@@H]4CO)O[C@@H]3CO)O[C@@H]2CO)[C@H](O)[C@@H](O)[C@@H]1O
- H2O (WATER; mnx:WATER), H2O, charge 0, SMILES [H]O[H]
EC numbers: 3.2.1.74 (glucan 1,4-beta-glucosidase)

The same reaction in each source database:
- KEGG R03802 (1,4-beta-D-glucan glucohydrolase): Cellopentaose + H2O <=> Cellotetraose + D-Glucose
- ModelSEED rxn02696 (1,4-beta-D-Glucan glucohydrolase; R03802): H2O + Cellopentaose = D-Glucose + Cellotetraose
